glucan 1,4-alpha-glucosidase
EC 3.2.1.3
Class: Hydrolases > Glycosylases > Glycosidases, i.e. enzymes that hydrolyse O- and S-glycosyl compounds
Systematic name: 4-alpha-D-glucan exo beta-(1->4)-glucohydrolase (non-reducing end, configuration-inverting)
Also called: glucoamylase; amyloglucosidase; gamma-amylase; lysosomal alpha-glucosidase; exo-1,4-alpha-glucosidase; glucose amylase; gamma-1,4-glucan glucohydrolase; acid maltase; 1,4-alpha-D-glucan glucohydrolase; 4-alpha-D-glucan glucohydrolase

Reaction
* Hydrolysis of terminal (1->4)-linked alpha-D-glucose residues successively from non-reducing ends of the chains with release of beta-D-glucose

Reactions in KEGG
* Dextrin + H2O <=> D-Glucose + Dextrin (R01791)
* Starch(n+1) + H2O <=> alpha-D-Glucose + Starch(n) (R06199)
* Starch + H2O <=> D-Glucose + Starch (R01790)

Pathways
* Starch and sucrose metabolism (map00500)
* Metabolic pathways (map01100)

Comment
* Most forms of the enzyme can also rapidly hydrolyse (1->6)-alpha-D-glucosidic bonds when the next bond in the sequence is (1->4), and some preparations of this enzyme hydrolyse both (1->6)- and (1->3)-alpha-D-glucosidic bonds in other polysaccharides. This entry covers all such enzymes with configuration-inverting activity that act on polysaccharides more rapidly than on oligosaccharides. EC 3.2.1.20 alpha-glucosidase, from mammalian intestine, can catalyse similar reactions but prefers oligosaccharides and retains the anomeric configuration of the release glucosyl units.

Orthologs
* maltase-glucoamylase (MGAM, K12047): human MGAM, MGAM2
* glucan 1,4-alpha-glucosidase (susB, K21574)
* glucoamylase (SGA1, K01178): budding yeast SGA1

History
* EC 3.2.1.3 created 1961

References
* FRENCH D and KNAPP DW. The maltase of Clostridium acetobutylicum; its specificity range and mode of action. J Biol Chem 187:463-71 (1950) PMID:14803428
* Brown BI and Brown DH. The subcellular distribution of enzymes in type II glycogenosis and the occurrence of an oligo-alpha-1,4-glucan glucohydrolase in human tissues. Biochim Biophys Acta 110:124-33 (1965) PMID:4286143
* Jeffrey PL et al. Studies of lysosomal alpha-glucosidase. I. Purification and properties of the rat liver enzyme. Biochemistry 9:1403-15 (1970) PMID:4313883
* Kelly JJ and Alpers DH. Properties of human intestinal glucoamylase. Biochim Biophys Acta 315:113-22 (1973) PMID:4743896
* COPELAND WH and MILLER KD. A blood trans-alpha-glucosylase. Biochim Biophys Acta 22:193-4 (1956) PMID:13373867
* TSUJISAKA Y et al. Specificity of crystalline saccharogenic amylase of moulds. Nature 181:770-1 (1958) PMID:13517301
